# Yoon-Bellen neurodevelopmental syndrome
KEGG disease H02562
Category: Inherited metabolic disorder, Mitochondrial disease

Yoon-Bellen neurodevelopmental syndrome (YOBELN) is a neurodevelopmental spectrum disease featuring epilepsy, hearing loss, visual impairment, and ataxia. YOBELN is caused by mutations in OGDHL that encodes 2-oxoglutarate dehydrogenase-like protein. OGDHL is a rate-limiting enzyme in the Krebs cycle that plays a pivotal role in mitochondrial metabolism.

[Genes]
  OGDHL (oxoglutarate dehydrogenase L)

[Pathways]
  Citrate cycle (TCA cycle) (hsa00020)

[Networks]
  Citrate cycle and pyruvate metabolism (nt06031)

[Parent group]
  Alpha-ketoglutarate dehydrogenase complex deficiency
  Diseases of the tricarboxylic acid cycle
  Mitochondrial disease

[Classification]
  Human diseases in ICD-11 classification > 05 Endocrine, nutritional or metabolic diseases > Metabolic disorders > Inborn errors of metabolism > 5C53  Inborn errors of energy metabolism
  Pathway-based classification of diseases > Carbohydrate metabolism > nt06031  Citrate cycle and pyruvate metabolism

[Cross-references]
  ICD-11: 5C53.1
  OMIM: 619701

[References]
  Yap ZY et al. Bi-allelic variants in OGDHL cause a neurodevelopmental spectrum disease featuring epilepsy, hearing loss, visual impairment, and ataxia. Am J Hum Genet 108:2368-2384 (2021) doi:10.1016/j.ajhg.2021.11.003
